TCEA1: innate immunity interactions
Curated in InnateDB. Organism: Homo sapiens.

- APP interacts with TCEA1 (physical association). protein array, PMID 21832049